MNXR183843: reaction in the MetaNetX namespace

Reaction: an electron-transfer quinol + 2 Oxidized-ferredoxins = 2 H(+) + an electron-transfer quinone + 2 Reduced-ferredoxins
Mass and charge balanced.

The same reaction in each source database:
- ModelSEED rxn41077: ETR-Quinols + 2 Oxidized-ferredoxins = 2 H+ + ETR-Quinones + 2 Reduced-ferredoxins
